EC 3.4.24.3: microbial collagenase

Reaction catalysed:
- Digestion of native collagen in the triple helical region at Xaa-|-Gly bonds. With synthetic peptides, a preference is shown for Gly at P3 and P1', Pro and Ala at P2 and P2', and hydroxyproline, Ala or Arg at P3'
Other names: clostridiopeptidase A; Clostridium histolyticum collagenase; collagenase A; collagenase I
Comments:
- Six species of metalloendopeptidase acting on native collagen can be isolated from the medium of Clostridium histolyticum.
- Class I has forms alpha (68 kDa), beta (115 kDa) and gamma (79 kDa); class II has delta (100 kDa), epsilon (110 kDa) and zeta (125 kDa).
- The two classes are immunologically crossreactive, but have significantly different sequences, and different specificities such that their actions on collagen are complementary.
- The enzymes also act as peptidyl-tripeptidases.
- Variants of the enzyme have been purified from Bacillus cereus, Empedobacter collagenolyticum, Pseudomonas marinoglutinosa, and species of Vibrio, Vibrio B-30 (ATCC 21250) and V.alginolyticus (previously Achromobacter iophagus).
- Also known from Streptomyces sp.
- Belongs to peptidase family M9.
- Formerly EC 3.4.4.19, EC 3.4.24.8 and EC 3.4.99.5.
Class: Hydrolases (EC 3.-.-.-) > Acting on peptide bonds (peptidases) (EC 3.4.-.-) > Metalloendopeptidases (EC 3.4.24.-)
Cofactors recorded on its proteins: Zn(2+) (10), Ca(2+) (6)

Swiss-Prot proteins (10 in 9 organisms):
- Bacillus cereus (strain ATCC 14579 / DSM 31 / CCUG 7414 / JCM 2152 / NBRC 15305 / NCIMB 9373 / NCTC 2599 / NRRL B-3711): colA (Q81BJ6)
- Bacillus cereus (strain Q1): colQ1 (B9J3S4)
- Clostridium perfringens (strain 13 / Type A): colA (P43153)
- Clostridium tetani (strain Massachusetts / E88): colT (Q899Y1)
- Hathewaya histolytica (Clostridium histolyticum): colG (Q9X721), colH (Q46085)
- Vibrio alginolyticus: P43154
- Vibrio cholerae serotype O1 (strain ATCC 39315 / El Tor Inaba N16961): vcc (Q9KRJ0)
- Vibrio parahaemolyticus serotype O3:K6 (strain RIMD 2210633): prt (Q56696)
- Vibrio vulnificus (strain CMCP6): VV2_1146 (Q8D4Y9)
